GZMM: innate immunity interactions
Curated in InnateDB. Organism: Homo sapiens.

- Cleavage reaction involving GZMM and CASP3 (protein cleavage; GZMM as enzyme, CASP3 as enzyme target). protease assay, T cell, T-lymphocyte cell line, PMID 16818775
- Cleavage reaction involving GZMM and DFFA (protein cleavage; GZMM as enzyme, DFFA as enzyme target). protease assay, T cell, T-lymphocyte cell line, PMID 16818775
- Cleavage reaction involving GZMM and EZR (protein cleavage; GZMM as enzyme, EZR as enzyme target). protease assay, epithelial cell, cervical cancer cell line, PMID 18523284
- Cleavage reaction involving GZMM and NPM1 (protein cleavage; GZMM as enzyme, NPM1 as enzyme target). protease assay, T cell, T-lymphocyte cell line, PMID 19103589
- Cleavage reaction involving GZMM and PAK2 (protein cleavage; GZMM as enzyme, PAK2 as enzyme target). protease assay, T cell, T-lymphocyte cell line, PMID 19103589
- Cleavage reaction involving GZMM and PARP1 (protein cleavage; GZMM as enzyme, PARP1 as enzyme target). protease assay, PMID 16818775
- Cleavage reaction involving GZMM and SERPINA1 (protein cleavage; GZMM as enzyme, SERPINA1 as enzyme target). comigration in sds page, PMID 15494398
- Cleavage reaction involving GZMM and SERPINB9 (protein cleavage; GZMM as enzyme, SERPINB9 as enzyme target). protease assay, PMID 15494398
- Cleavage reaction involving GZMM and TUBA1B (protein cleavage; GZMM as enzyme, TUBA1B as enzyme target). protease assay, PMID 18523284
- Cleavage reaction involving GZMM and TUBA4A (protein cleavage; GZMM as enzyme, TUBA4A as enzyme target). protease assay, epithelial cell, cervical cancer cell line, PMID 18523284
- Cleavage reaction involving TRAP1 and GZMM (protein cleavage; GZMM as enzyme, TRAP1 as enzyme target). protease assay, PMID 17513296
- GZMM interacts with SERPINA1 (physical association). comigration in sds page, PMID 15494398
- GZMM interacts with SERPINA3 (physical association). comigration in sds page, PMID 15494398